Reaction: GMP (MNXM1101285) + Coenzyme ferredoxin 420-0 (MNXM1364204) = (2S)-lactyl-2-diphospho-5'-guanosine (MNXM2126) + 7,8-didemethyl-8-hydroxy-5-deazariboflavin (MNXM732222)
Not balanced or not checked.
Compounds:
- GMP (MNXM1101285; chebi:58115), C10H12N5O8P, charge -2, SMILES NC1=NC2=C(N=CN2[C@@H]2O[C@H](COP(=O)([O-])[O-])[C@@H](O)[C@H]2O)C(=O)N1
- Coenzyme ferredoxin 420-0 (MNXM1364204; biggM:f420_0)
- (2S)-lactyl-2-diphospho-5'-guanosine (MNXM2126; chebi:59435), C13H16N5O13P2, charge -3, SMILES C[C@H](OP(=O)([O-])OP(=O)([O-])OC[C@H]1O[C@@H](N2C=NC3=C2N=C(N)NC3=O)[C@H](O)[C@@H]1O)C(=O)[O-]
- 7,8-didemethyl-8-hydroxy-5-deazariboflavin (MNXM732222; biggM:ddhrb)

The same reaction in each source database:
- BiGG: GMP C10H12N5O8P + H+ + Coenzyme ferredoxin 420-0 = 7,8-didemethyl-8-hydroxy-5-deazariboflavin + Lactyl-(2)-diphospho-(5')-guanosine

Names: LPPG:Fo 2-phospho-L-lactate transferase; 2-phospho-L-lactate transferase
EC numbers: 2.7.8.28 (2-phospho-L-lactate transferase)
Source identifiers: BiGG LPFPLT
MetaNetX MNXR145460
